MNXR184595: L-cysteine:[enzyme cysteine] sulfurtransferase

Reaction: L-alanine + C15812 = an [L-cysteine desulfurase] + L-cysteine
Not balanced or not checked.
Compounds:
- L-alanine (MNXM1105732; chebi:57972), C3H7NO2, charge 0, SMILES C[C@H]([NH3+])C(=O)[O-]
- C15812 (MNXM163766; seedM:cpd14548)
- an [L-cysteine desulfurase] (MNXM6308; metacycM:L-Cysteine-Desulfurases), C3H5NOS*2, charge 0, SMILES [*]N[C@@H](CS)C([*])=O
- L-cysteine (MNXM738068; chebi:35235), C3H7NO2S, charge 0, SMILES [NH3+][C@@H](CS)C(=O)[O-]

The same reaction in each source database:
- ModelSEED rxn42413 (L-cysteine:[enzyme cysteine] sulfurtransferase): L-Cysteine + L-Cysteine-Desulfurases = L-Alanine + C15812
